Possible Homo sapiens genes, matched automatically to the figure's text: CUL3, CUL1, HMOX1

Caption: The Nrf2-Keap1 signaling pathway. (A and B) in basal conditions, two Keap1 molecules bind to Nrf2 and Nrf2 is polyubiquitylated by the Cul3-based E3 ligase complex. This polyubiquitilation results in rapid Nrf2 degradation by the proteasome. A small proportion of Nrf2 escapes the inhibitory complex and accumulates in the nucleus to mediate basal ARE-dependent gene expression, thereby maintaining the cellular homeostasis. (C) Under stress conditions, inducers modify the Keap1 cysteines leading to the inhibition of Nrf2 ubiquitylation via dissociation of the inhibitory complex. (D) According to the hinge and latch model, modification of specific Keap1 cysteine residues leads to conformational changes in Keap1 resulting in the detachment of the Nrf2 DLG motif from Keap1. Ubiquitination of Nrf2 is disrupted but the binding with the ETGE motif remains. (E) In the Keap1-Cul3 dissociation model, the binding of Keap1 and Cul3 is disrupted in response to electrophiles, leading to the escape of Nrf2 from the ubiquitination system. In both of the suggested models, the inducer-modified and Nrf2-bound Keap1 is inactivated and, consequently, newly synthesized Nrf2 proteins bypass Keap1 and translocate into the nucleus, bind to the Antioxidant Response Element (ARE) and drive the expression of Nrf2 target genes such as NQO1, HMOX1, GCL and GSTs .
Paper: The Keap1-Nrf2 pathway: Mechanisms of activation and dysregulation in cancer. Emilia Kansanen, et al. Redox Biol. 2013;1(1):45-49. PMC3757665, Fig. 2
Pathway figure: Nrf2-Keap1 signaling pathway
